EC 1.1.1.219: dihydroflavonol 4-reductase (BRENDA) (part 2 of 5)
Reaction: a (2R,3S,4S)-leucoanthocyanidin + NADP+ = a (2R,3R)-dihydroflavonol + NADPH + H+

Cofactors:
- FMN, FAD or 6,7-dimethyl-5,6,7,8-tetrahydropterine cannot replace NADPH; Matthiola incana [Heller 1985]
- ascorbate cannot replace NADPH, the reaction occurs equally well anaerobically; Pseudotsuga menziesii [Stafford 1982]
- NADH (cannot replace NADPH); Pseudotsuga menziesii, Cryptomeria japonica [Stafford 1982, Ishikura 1988]
- NADH (half as effective as NADPH); Matthiola incana [Heller 1985]
- NADH (reduced activity compared to NADPH); Onobrychis viciifolia [Singh 1997]
- NADP+; Vitis vinifera [Trabelsi 2008]
- NADP+ (binding site structure, overview); Vitis vinifera [Petit 2007]
- NADPH; Pseudotsuga menziesii, Ginkgo biloba, Matthiola incana, Cryptomeria japonica, Onobrychis viciifolia, Gerbera hybrid cultivar, Dianthus caryophyllus, Rosa hybrid cultivar, Solanum lycopersicum, Callistephus chinensis, Medicago truncatula, Lotus japonicus, Citrus sinensis, Oryza sativa, Vitis vinifera, Arabidopsis thaliana, Anthurium andraeanum, Lilium sp., Fragaria x ananassa, Ipomoea nil, Camellia sinensis, Saussurea medusa, Brassica rapa subsp. pekinensis, Triticum aestivum, Delphinium grandiflorum, Delphinium nudicaule, Delphinium cardinale, Fragaria vesca [Stafford 1985, Heller 1985, Stafford 1982, Ishikura 1988, Stafford 1984, Singh 1997, Martens 2002, Xie 2004, Shimada 2005, Lo Piero 2006, Hayashi 2005, Petit 2007, Leonard 2008, Singh 2009, Li 2012, Kumar 2013, Ahmed 2014, Shin 2016, Miyagawa 2015, Hua 2013, Miosic 2014]
- NADPH (conversion of dihydroquercetin by DFR is likely dependent on the [NADPH]/[NADP+] ratio and less so on the absolute value of NADPH within the cell); Anthurium andraeanum [Chemler 2009]
- NADPH (dependent on); Clivia miniata [Viljoen 2013]
- NADPH (seuence shows a putative NADPH-binding site); Populus trichocarpa [Huang 2012]

Activators (+):
- enzyme expression is increased with time during a 24 h exposure to UV-A irradiation, but not by irradiation with red, blue, UV-B, and a combination of blue with red light; Brassica rapa [Zhou 2007]
- S-methyl 1,2,3-benzothiadiazole-7-carbothioate (treatment of fruits); Fragaria x ananassa [Cao 2010]

Inhibitors (-):
- is unaffected by gibberellic acid treatment; Camellia sinensis [Singh 2009]
- no inhibition with PCMB, EDTA, Mg2+, Co2+, Fe2+, Ca2+, Mn2+, Zn2+; Cryptomeria japonica [Ishikura 1988]
- abscisic acid (decreases expression); Camellia sinensis [Singh 2009]
- Cu2+ (strong inhibitor); Cryptomeria japonica [Ishikura 1988]
- diethyldithiocarbamate (50% inhibition at 2 mM); Onobrychis viciifolia [Singh 1997]
- dithiothreitol (50% inhibition at 5 mM); Onobrychis viciifolia [Singh 1997]
- iodoacetate (to some extent); Cryptomeria japonica [Ishikura 1988]
- myricetin (flavonol that can be an inhibitor of the activity of DFR towards dihydroflavonols); Vitis vinifera [Trabelsi 2008]
- quercetin (flavonol that can be an inhibitor of the activity of DFR towards dihydroflavonols); Vitis vinifera [Trabelsi 2008]

KM:
- 0.0004 mM for dihydrokaempferol (pH 6.3, temperature not specified in the publication); Fragaria x ananassa [Miosic 2014]
- 0.0004 mM for dihydroquercetin (pH 6.3, temperature not specified in the publication); Fragaria x ananassa [Miosic 2014]
- 0.0005 mM for dihydromyricetin (pH 7.0, 30°C); Delphinium grandiflorum [Miyagawa 2015]
- 0.002 mM for dihydroquercetin (pH 7.0, 30°C); Delphinium grandiflorum [Miyagawa 2015]
- 0.0023 mM for dihydromyricetin (pH 6.3, temperature not specified in the publication); Fragaria x ananassa [Miosic 2014]
- 0.0061 mM for dihydrokaempferol (pH 7.0, 30°C); Delphinium grandiflorum [Miyagawa 2015]
- 0.008 mM for (+)-dihydroquercetin (wild-type, pH 7.2, 37°C); Camellia sinensis [Mei 2019]
- 0.0161 mM for NADPH (pH 7.0, 25°C); Komagataella phaffii [Bulut 2016]
- 0.037 mM for (+)-dihydromyricetin (mutant N141D, pH 7.2, 37°C); Camellia sinensis [Mei 2019]
- 0.037 mM for (+)-dihydroquercetin (estimation); Pseudotsuga menziesii [Stafford 1984]
- 0.043 mM for (+)-dihydromyricetin (wild-type, pH 7.2, 37°C); Camellia sinensis [Mei 2019]
- 0.048 mM for (+)-dihydroquercetin; Cryptomeria japonica [Ishikura 1988]
- 0.088 mM for (+)-dihydroquercetin (mutant N141A, pH 7.2, 37°C); Camellia sinensis [Mei 2019]
- 0.091 mM for (+)-dihydromyricetin (mutant N141A, pH 7.2, 37°C); Camellia sinensis [Mei 2019]
- 0.252 mM for (+)-dihydroquercetin (mutant N141D, pH 7.2, 37°C); Camellia sinensis [Mei 2019]
- 0.398 mM for (+)-dihydrokaempferol (mutant N141A, pH 7.2, 37°C); Camellia sinensis [Mei 2019]
- 0.539 mM for (+)-dihydrokaempferol (wild-type, pH 7.2, 37°C); Camellia sinensis [Mei 2019]
- 1.15 mM for (4S)-5,5,5-trifluoro-4-hydroxy-4-phenylpentan-2-one (pH 7.0, 25°C); Komagataella phaffii [Bulut 2016]
- 5.2 mM for benzaldehyde (pH 7.0, 25°C); Komagataella phaffii [Bulut 2016]

kcat:
- 11.2 s-1 for dihydromyricetin (pH 6.3, temperature not specified in the publication); Fragaria x ananassa [Miosic 2014]
- 11.4 s-1 for dihydrokaempferol (pH 6.3, temperature not specified in the publication); Fragaria x ananassa [Miosic 2014]
- 3.1 s-1 for dihydroquercetin (pH 6.3, temperature not specified in the publication); Fragaria x ananassa [Miosic 2014]
- 44.5 s-1 for (4S)-5,5,5-trifluoro-4-hydroxy-4-phenylpentan-2-one (pH 7.0, 25°C); Komagataella phaffii [Bulut 2016]
- 54.4 s-1 for benzaldehyde (pH 7.0, 25°C); Komagataella phaffii [Bulut 2016]
- 58.4 s-1 for NADPH (pH 7.0, 25°C); Komagataella phaffii [Bulut 2016]

kcat/KM:
- 0.0016 mM-1 s-1 for dihydromyricetin (pH 7.0, 30°C); Delphinium cardinale [Miyagawa 2015]
- 0.0023 mM-1 s-1 for dihydroquercetin (pH 7.0, 30°C); Delphinium cardinale [Miyagawa 2015]
- 0.006 mM-1 s-1 for dihydrokaempferol (pH 7.0, 30°C); Delphinium cardinale [Miyagawa 2015]
- 0.0061 mM-1 s-1 for dihydrokaempferol (pH 7.0, 30°C); Delphinium nudicaule [Miyagawa 2015]
- 28500 mM-1 s-1 for dihydrokaempferol (pH 6.3, temperature not specified in the publication); Fragaria x ananassa [Miosic 2014]
- 4870 mM-1 s-1 for dihydromyricetin (pH 6.3, temperature not specified in the publication); Fragaria x ananassa [Miosic 2014]
- 7750 mM-1 s-1 for dihydroquercetin (pH 6.3, temperature not specified in the publication); Fragaria x ananassa [Miosic 2014]

Specific activity:
- crude extract 12.1 microgram per h and mg protein; Cryptomeria japonica [Ishikura 1988]
- measurement of reductase activity during leaf development; Onobrychis viciifolia [Singh 1997]
- no specific activity detectable for non-pigmented cultivars Navel and Ovale; Citrus sinensis [Lo Piero 2006]
- 0.000012 µmol/min/mg (pigmented cultivar Tarocco in 0.05 M Tris-HCl pH 7.5, l M dihydroquercetin, 2 mM NADPH, 1 U glucose-6-phosphate dehydrogenase, 6 mM glucose-6-phosphate and enzyme extract at 25°C); Citrus sinensis [Lo Piero 2006]
- 0.00002 µmol/min/mg (with dihydrokaempferol as substrate); Arabidopsis thaliana [Leonard 2008]
- 0.0003 µmol/min/mg (with dihydrokaempferol as substrate); Ipomoea nil [Leonard 2008]
- 0.0003 µmol/min/mg (with naringenin as substrate); Ipomoea nil [Leonard 2008]
- 0.0004 µmol/min/mg (with dihydrokaempferol as substrate); Rosa hybrid cultivar [Leonard 2008]
- 0.0004 µmol/min/mg (with naringenin as substrate); Rosa hybrid cultivar [Leonard 2008]
- 0.0005 µmol/min/mg (with naringenin as substrate); Fragaria x ananassa [Leonard 2008]
- 0.0006 µmol/min/mg (with eriodictyol as substrate); Arabidopsis thaliana, Lilium sp., Fragaria x ananassa, Ipomoea nil [Leonard 2008]
- 0.0007 µmol/min/mg (with eriodictyol as substrate); Rosa hybrid cultivar [Leonard 2008]
- 0.0007 µmol/min/mg (with naringenin as substrate); Anthurium andraeanum [Leonard 2008]
- 0.0008 µmol/min/mg (with eriodictyol as substrate); Anthurium andraeanum [Leonard 2008]
- 0.001 µmol/min/mg (with dihydromyricetin as substrate); Arabidopsis thaliana [Leonard 2008]
- 0.001 µmol/min/mg (with dihydroquercitin as substrate); Rosa hybrid cultivar [Leonard 2008]
- 0.0012 µmol/min/mg (with dihydromyricetin as substrate); Lilium sp. [Leonard 2008]
- 0.0012 µmol/min/mg (with dihydroquercitin as substrate); Fragaria x ananassa [Leonard 2008]
- 0.0013 µmol/min/mg (with dihydromyricetin as substrate); Rosa hybrid cultivar [Leonard 2008]
- 0.0013 µmol/min/mg (with dihydroquercitin as substrate); Arabidopsis thaliana, Lilium sp., Ipomoea nil [Leonard 2008]
- 0.0014 µmol/min/mg (with dihydromyricetin as substrate); Anthurium andraeanum, Fragaria x ananassa [Leonard 2008]
- 0.0014 µmol/min/mg (with dihydroquercitin as substrate); Anthurium andraeanum [Leonard 2008]
- 0.0015 µmol/min/mg (with dihydromyricetin as substrate); Ipomoea nil [Leonard 2008]
- 0.014 µmol/min/mg (with dihydrokaempferol as substrate); Fragaria x ananassa [Leonard 2008]
- 0.018 µmol/min/mg; Matthiola incana [Heller 1985]
- 0.021 µmol/min/mg (with dihydrokaempferol as substrate); Anthurium andraeanum [Leonard 2008]
- 0.024 µmol/min/mg; Ginkgo biloba [Stafford 1985]
- 0.042 µmol/min/mg (sample callus control in 25 mM Tris-HCl (pH 7.0), 4 mM NADPH and 0.1 mM dihydroquercetin at 25°C); Oryza sativa [Hayashi 2005]
- 0.103 µmol/min/mg (sample callus L-1 in 25 mM Tris-HCl (pH 7.0), 4 mM NADPH and 0.1 mM dihydroquercetin at 25°C); Oryza sativa [Hayashi 2005]
- 0.155 µmol/min/mg (sample callus L-2 in 25 mM Tris-HCl (pH 7.0), 4 mM NADPH and 0.1 mM dihydroquercetin at 25°C); Oryza sativa [Hayashi 2005]
- 0.202 µmol/min/mg (sample plant control in 25 mM Tris-HCl (pH 7.0), 4 mM NADPH and 0.1 mM dihydroquercetin at 25°C); Oryza sativa [Hayashi 2005]
- 0.268 µmol/min/mg (sample plant L-2 in 25 mM Tris-HCl (pH 7.0), 4 mM NADPH and 0.1 mM dihydroquercetin at 25°C); Oryza sativa [Hayashi 2005]
- 0.349 µmol/min/mg (sample plant L-1 in 25 mM Tris-HCl (pH 7.0), 4 mM NADPH and 0.1 mM dihydroquercetin at 25°C); Oryza sativa [Hayashi 2005]
- 156.4 µmol/min/mg (without any fruit treatment, day 4 of storage at 1°C); Fragaria x ananassa [Cao 2010]
- 42.8 µmol/min/mg (pH 7.0, 25°C); Camellia sinensis [Singh 2009]
- 42850 µmol/min/mg (recombinant protein); Camellia sinensis [Singh 2009]

Function:
- differences in the fruit colour of the two Fragaria species Fragaria vesca and Fragaria ananassa can be explained by the higher expression of DFR1 in Fragaria ananassa as compared to Fragaria vesca, a higher enzyme efficiency of DFR1 combined with the loss of F3'H activity late in fruit development of Fragaria ananassa; Fragaria x ananassa, Fragaria vesca [Miosic 2014]
- the gene encoding dihydroflavonol 4-reductase is a candidate for the anthocyaninless locus of rapid cycling Brassica rapa (fast plants type); Brassica rapa [Wendell 2016]
- evolution (DFR gene, which encodes dihyroflavonol 4-reductase, is the candidate gene for the anthocyaninless (ANL) locus in RCBr. DFR shows complete linkage with ANL in genetic crosses with a total of 948 informative chromosomes); Brassica rapa [Wendell 2016]
- evolution the enzyme belongs to the plant DFR superfamily, phylogenetic analysis; Saussurea medusa [Li 2012]
- evolution three DFR cDNA clones GbDFRs occur in the gymnosperm Ginkgo biloba. The deduced GbDFR proteins show high identities to other plant DFRs, which form three distinct DFR families. The three GbDFRs each belong to a different DFR family. Phylogenetic tree analysis reveals that the GbDFRs share the same ancestor as other DFRs Ginkgo biloba; Ginkgo biloba [Hua 2013]
- malfunction (downregulation of IbDFR expression in transgenic sweet potato (DFRi) using an RNAi approach dramatically reduces anthocyanin accumulation in young leaves, stems and storage roots. The increase of flavonols quercetin-3-O-hexose-hexoside and quercetin-3-O-glucoside in the leaves and roots of DFRi plants is significant. The metabolic pathway channels greater flavonol influx in the DFRi plants when their anthocyanin and proanthocyanidin accumulation are decreased. These plants also display reduced antioxidant capacity compared to the wild-type. After 24 h of cold treatment and 2 h recovery, the wild-type plants are almost fully restored to the initial phenotype compared to the slower recovery of DFRi plants, in which the levels of electrolyte leakage and hydrogen peroxide accumulation are dramatically increased); Ipomoea batatas [Wang 2013]
- malfunction (overexpressing the Triticum aestivum dihydroflavonol 4-reductase gene TaDFR increases anthocyanin accumulation in an Arabidopsis thaliana dfr mutant); Triticum aestivum [Shin 2016]
- malfunction (overexpression of McDFR, or silencing of McFLS, increases anthocyanin production, resulting in red-leaf and red fruit peel phenotypes, while overexpression of McFLS, or silencing of McDFR, increase anthocyanin production, resulting in red-leaf and red fruit peel phenotypes); Malus hybrid cultivar [Tian 2015a]
- malfunction (strain DWRCBr57 with the recessive nonpurple phenotype has a transposon-related insertion in the DFR which is predicted to disrupt gene function. Non-purple strains bear an insertion mutation in exon 4 of the DFR gene. Some purple plants have an insertion mutation in the last intron); Brassica rapa [Wendell 2016]
- metabolism (dihydroflavonol 4-reductase, McDFR, and flavonol synthase, McFLS, are important determinants of the red color of crabapple leaves, via the regulation of the metabolic fate of substrates that these enzymes have in common. Flavonoid biosynthetic pathway in plant, overview); Malus hybrid cultivar [Tian 2015a]
- metabolism (dihydroflavonol-4-reductase (DFR) is a key enzyme in the catalysis of the stereospecific reduction of dihydroflavonols to leucoanthocyanidins in anthocyanin biosynthesis); Ipomoea batatas [Wang 2013]
- metabolism (key regulatory enzyme of the flavonoid pathway); Fragaria x ananassa [Cao 2010]
- metabolism (part of flavonoid biosynthetic pathway); Rhododendron x pulchrum [Nakatsuka 2008]
- metabolism (the enzyme is involved in anthocyanin biosynthesis); Viola x wittrockiana, Perilla frutescens var. crispa [Li 2014, Fukushima 2015]
- metabolism (the enzyme is involved in flavonoid pathway. Flavonol synthase and dihydroflavonol-4-reductase compete for common substrates in order to direct the biosynthesis of flavonols and anthocyanins, respectively, thereby determining white vs. red coloration of flowers); Rosa rugosa, Petunia x hybrida, Nicotiana tabacum [Luo 2015]
- metabolism the DFR gene is a key gene late in the flavonoid biosynthesis pathway, overview. The enzyme is a key enzyme in the biosynthesis of anthocyanidins, proanthocyanidins, and other flavonoids, and also possesses flavanone 4-reductase activity; Saussurea medusa [Li 2012]
- physiological function (BrDFR isozymes are regulated by two transcription factors, BrMYB2-2 and BrTT8, contrasting with anthocyanin accumulation and cold and freezing stress); Brassica rapa subsp. pekinensis [Ahmed 2014]
- physiological function (DFR can fully complement the potato locus R, both in terms of tuber color and anthocyanin composition); Solanum tuberosum [Zhang 2009]
- physiological function (DFR expression induces and is correlated with anthocyanin accumulation in the petals, induced anthocyanins are primarily cyanidin, along with a small amount of pelargonidin); Brassica rapa subsp. pekinensis [Lee 2008]
- physiological function (DFR plays a key role in determining intensity and pigment coloration because its specificity and activities dictate the type and amount of the colorless leucoanthocyanidins); Rosa hybrid cultivar, Arabidopsis thaliana, Anthurium andraeanum, Lilium sp., Fragaria x ananassa, Ipomoea nil [Leonard 2008]
- physiological function (McDFR expression is associated with red color formation in crabapple leaves. Concentrations of anthocyanins and flavonols correlate with leaf color, the expression of dihydroflavonol 4-reductase, McDFR, and flavonol synthase, McFLS, influences their accumulation. Enzyme McDFR is an important determinant of the red color of crabapple leaves. The relative activities of McDFR and McFLS are important determinants of the red color of crabapple leaves); Malus hybrid cultivar [Tian 2015a]
- physiological function (catechins accumulation in tea leaves are regulated by the mRNA accumulation of genes involved in the biosynthesis, which are PAL, CHS, F3H, DFR, and LCR); Camellia sinensis var. sinensis [Eungwanichayapant 2009]
- physiological function (commits phenolics to proanthocyanidin synthesis); Brassica napus [Akhov 2009]
- physiological function (dihydroflavanol-4-reductase-like protein DFL1 interacts with Nod factor receptor NFR5. DFL1 mutants produce significantly fewer infection threads than wild-type follwing rhizobial treatment. Roots of stable transgenic Lotus japonicus plants overexpressing DFL1 form more infection threads than control roots); Lotus japonicus [Duan 2019]
- physiological function (dihydroflavonol 4-reductase, DFR, is a key enzyme responsible for the NADPH-dependent reduction of dihydroflavonols to colourless leucoanthocyanidins); Clivia miniata [Viljoen 2013]
- physiological function (dihydroflavonol 4-reductase, DFR, is an oxidoreductase which catalyzes the NADPH dependent reduction of the keto group in position 4 of dihydroflavonols to produce flavan 3,4-diols (synonym: leucoanthocyanidins), which are the immediate precursors for the formation of anthocyanidins and flavan 3-ols, the building blocks of condensed tannins. DFR competes with flavonol synthase for dihydroflavonols as common substrates and therefore interferes with flavonol formation. Enzyme DFR has a strong influence on the formation of at least 3 classes of flavonoids, anthocyanin pigments, flavanols (which provide protection against herbivore, pests and pathogens), and flavonols (which act as sunscreens). DFR exhibits selectivity for the B-ring hydroxylation pattern of flavonoid substrates); Fragaria x ananassa, Fragaria vesca [Miosic 2014]
- physiological function (dihydroflavonol 4-reductase, DFR, is an oxidoreductase which catalyzes the NADPH dependent reduction of the keto group in position 4 of dihydroflavonols to produce flavan 3,4-diols (synonym: leucoanthocyanidins), which are the immediate precursors for the formation of anthocyanidins and flavan 3-ols, the building blocks of condensed tannins. DFR competes with flavonol synthase for dihydroflavonols as common substrates and therefore interferes with flavonol formation. Enzyme DFR has a strong influence on the formation of at least 3 classes of flavonoids, anthocyaninpigments, flavanols (which provide protection against herbivore, pests and pathogens), and flavonols (which act as sunscreens). DFR exhibits selectivity for the B-ring hydroxylation pattern of flavonoid substrates); Fragaria x ananassa [Miosic 2014]
- physiological function (dihydroflavonol 4-reductase, DFR, is an oxidoreductase which catalyzes the NADPH dependent reduction of the keto group in position 4 of dihydroflavonols to produce flavan 3,4-diols (synonym: leucoanthocyanidins), which are the immediate precursors for the formation of anthocyanidins and flavan 3-ols, the building blocks of condensed tannins. DFR competes with flavonol synthase for dihydroflavonols as common substrates and therefore interferes with flavonol formation. Enzyme DFR has a strong influence onthe formation of at least 3 classes of flavonoids, anthocyanin pigments, flavanols (which provide protection against herbivore, pests and pathogens), and flavonols (which act as sunscreens). DFR exhibits selectivity for the B-ring hydroxylation pattern of flavonoid substrates); Fragaria x ananassa, Fragaria vesca [Miosic 2014]
- physiological function (ectopic overexpression in Nicotiana tabacum enhances the biosynthesis of polyphenols, while no accumulation of anthocyanins is detected); Camellia nitidissima [Jiang 2020]
- physiological function (enzyme is able to complement an Arabidopsis thaliana Dfr mutant (tt3-1) at seedling stage and to restore proanthocyanidin biosynthesis in the seed); Chrysanthemum x morifolium [Lim 2020]
- physiological function (enzyme is not able to complement an Arabidopsis thaliana Dfr mutant); Chrysanthemum x morifolium [Lim 2020]
- physiological function (expression of DFR in Nicotiana tabacum results in increased anthocyanin accumulation, leading to a darker flower color); Muscari aucheri [Liu 2019]
- physiological function (overexpressing isoform DFR2 in Populus tomentosa Carr improves condensed tannin accumulations); Populus trichocarpa [Huang 2012]
- physiological function (overexpression in Nicotiana tabacum leads to color change in flowers, giving much darker pink flowers. Transgenic plants show a significantly higher accumulation of anthocyanins. Overexpressing isofrm DFR1 in Populus tomentosa Carr results in a higher accumulation of both anthocyanins and condensed tannins); Populus trichocarpa [Huang 2012]
- physiological function (silencing of DFR1 results in a substantial decrease in anthocyanin accumulation, overexpression of DFR1 restores some anthocyanin accumulation. Enzyme is involved in anthocyanin accumulation in pink-leaved ornamental plants); Brassica oleracea var. oleracea [Feng 2021]
- physiological function (synthesis of(+)-catechin by leucoanthocyanidin reductase may be tied to regulation of DFR); Anthurium andraeanum [Chemler 2009]
- physiological function (the enzyme catalyzes the conversion of dihydroflavonol to leucoanthocyanidins during anthocyanin biosynthesis. TaDFR-I complements the function of DFR in Arabidopsis thaliana dfr mutant); Triticum aestivum [Shin 2016]
- physiological function (the enzyme expression is strongly associated with anthocyanin accumulation in leaves, stems and roots. The enzyme plays important roles in flavonoid metabolism, protective function of anthocyanins in enhanced scavenging of reactive oxygen radicals in plants under stressful conditions); Ipomoea batatas [Wang 2013]
- physiological function (the enzyme is involved in flavonoid pathway. Flavonol synthase and dihydroflavonol-4-reductase compete for common substrates in order to direct the biosynthesis of flavonols and anthocyanins, respectively, thereby determining white vs. red coloration of flowers); Rosa rugosa, Petunia x hybrida, Nicotiana tabacum [Luo 2015]
- physiological function (the enzyme plays an important role in biosynthesis of flavonoids); Punica granatum [Kaur 2020]
- physiological function (transgenic overexpression in Nicotiana tabacum increases anthocyanin production in flowers. Transgenic flowers produce pelargonidin and delphinidin, which are not found in controls); Vitis bellula [Zhu 2018]
- physiological function (transgenic tobacco overexpressing tea cDNA encoding dihydroflavonol 4-reductase and anthocyanidin reductase induces early flowering, and provides biotic stress tolerance, better seed yield, and higher content of flavonoids, e.g. of flavan-3-ols such as catechin, epicatechin and epicatechingallate. The recombinant plants show free increased radical scavenging activity and better resistance to oxidative stress or against infestation by a tobacco leaf cutworm Spodoptera litura); Camellia sinensis [Kumar 2013]
- physiological function dihydroflavonol-4-reductase catalyzes a key step late in the biosynthesis of anthocyanins, condensed tannins (proanthocyanidins), and other flavonoids. GbDFR1 appears to be involved in environmental stress response; Ginkgo biloba [Hua 2013]
- physiological function dihydroflavonol-4-reductase catalyzes a key step late in the biosynthesis of anthocyanins, condensed tannins (proanthocyanidins), and other flavonoids. GbDFR2 is mainly involved in responses to plant hormones, environmental stress and damage; Ginkgo biloba [Hua 2013]
- physiological function dihydroflavonol-4-reductase catalyzes a key step late in the biosynthesis of anthocyanins, condensed tannins (proanthocyanidins), and other flavonoids. GbDFR3 likely has primary functions in the synthesis of anthocyanins; Ginkgo biloba [Hua 2013]
- physiological function the concentrations of anthocyanins and flavonols correlates with leaf color. It is proposed that the expression of dihydroflavonol 4-reductase and flavonol synthase influences their accumulation. Overexpression of dihydroflavonol 4-reductase, or silencing of flavonol synthase, increases anthocyanin production, resulting in red-leaf and red fruit peel phenotypes. Conversely, elevated flavonol production and green phenotypes in crabapple leaves and apple peel are observed when dihydroflavonol 4-reductase is overexpressed or dihydroflavonol 4-reductase is silenced. These results suggest that the relative activities of dihydroflavonol 4-reductase and flavonol synthase are important determinants of the red color of crabapple leaves, via the regulation of the metabolic fate of substrates that these enzymes have in common; Malus hybrid cultivar [Tian 2015b]
- physiological function the enzyme is of importance in plant development; Saussurea medusa [Li 2012]

References:
[Stafford 1985] Stafford, H.A.; Lester, H.H. Flavan-3-ol biosynthesis. The conversion of (+)-dihydromyricetin to its flavan-3,4-diol (leucodelphinidin) and to (+)-gallocatechin by reductases extracted from tissue cultures of Ginkgo biloba and Pseudotsuga menziesii (1985), Plant Physiol., 78, 791-794.
[Heller 1985] Heller, W.; Forkmann, G.; Britsch, L.; Grisebach, H. Enzymatic reduction of (+)-dihydroflavonols to flavan-3,4-cis-diols with flower extracts from Matthiola incana and its role in anthocyanin biosynthesis (1985), Planta, 165, 284-287.
[Stafford 1982] Stafford, H.A.; Lester, H.H. Enzymic and nonenzymic reduction of (+)-dihydroquercetin to its 3,4,-diol (1982), Plant Physiol., 70, 695-698.
[Ishikura 1988] Ishikura, N.; Murakami, H.; Fujii, Y. Conversion of (+)-dihydroquercetin to 3,4-cis-leucocyanidin by a reductase extracted from cell suspension cultures of Cryptomeria japonica (1988), Plant Cell Physiol., 29, 795-799.
[Stafford 1984] Stafford, H.A.; Lester, H.H. Flavan-3-ol biosynthesis. The conversion of (+)-dihydroquercetin and flavan-3,4-cis-diol (leucocyanidin) to (+)-catechin by reductases extracted from cell suspension cultures of douglas fir (1984), Plant Physiol., 76, 184-186.
[Singh 1997] Singh, S.; McCallum, J.; Gruber, M.Y.; Towers, G.H.N.; Muir, A.D.; Bohm, B.A.; Koupai-Abyazani, M.R.; Glass, A.D.M. Biosynthesis of flavan-3-ols by leaf extracts of Onobrychis viciifolia (1997), Phytochemistry, 44, 425-432.
[Martens 2002] Martens, S.; Teeri, T.; Forkmann, G. Heterologous expression of dihydroflavonol 4-reductases from various plants (2002), FEBS Lett., 531, 453-458.
[Xie 2004] Xie, D.Y.; Jackson, L.A.; Cooper, J.D.; Ferreira, D.; Paiva, N.L. Molecular and biochemical analysis of two cDNA clones encoding dihydroflavonol-4-reductase from Medicago truncatula (2004), Plant Physiol., 134, 979-994.
[Shimada 2005] Shimada, N.; Sasaki, R.; Sato, S.; Kaneko, T.; Tabata, S.; Aoki, T.; Ayabe, S. A comprehensive analysis of six dihydroflavonol 4-reductases encoded by a gene cluster of the Lotus japonicus genome (2005), J. Exp. Bot., 56, 2573-2585.
[Lo Piero 2006] Lo Piero, A.R.; Puglisi, I.; Petrone, G. Gene characterization, analysis of expression and in vitro synthesis of dihydroflavonol 4-reductase from [Citrus sinensis (L.) Osbeck] (2006), Phytochemistry, 67, 684-695.
[Hayashi 2005] Hayashi, M.; Takahashi, H.; Tamura, K.; Huang, J.; Yu, L.H.; Kawai-Yamada, M.; Tezuka, T.; Uchimiya, H. Enhanced dihydroflavonol-4-reductase activity and NAD homeostasis leading to cell death tolerance in transgenic rice (2005), Proc. Natl. Acad. Sci. USA, 102, 7020-7025.
[Zhou 2007] Zhou, B.; Li, Y.; Xu, Z.; Yan, H.; Homma, S.; Kawabata, S. Ultraviolet A-specific induction of anthocyanin biosynthesis in the swollen hypocotyls of turnip (Brassica rapa) (2007), J. Exp. Bot., 58, 1771-1781.
[Petit 2007] Petit, P.; Granier, T.; dEstaintot, B.L.; Manigand, C.; Bathany, K.; Schmitter, J.M.; Lauvergeat, V.; Hamdi, S.; Gallois, B. Crystal structure of grape dihydroflavonol 4-reductase, a key enzyme in flavonoid biosynthesis (2007), J. Mol. Biol., 368, 1345-1357.
[Eungwanichayapant 2009] Eungwanichayapant, P.D.; Popluechai, S. Accumulation of catechins in tea in relation to accumulation of mRNA from genes involved in catechin biosynthesis (2009), Plant Physiol. Biochem., 47, 94-97.
[Nakatsuka 2008] Nakatsuka, A.; Mizuta, D.; Kii, Y.; Miyajima, I.; Kobayashi, N. Isolation and expression analysis of flavonoid biosynthesis genes in evergreen azalea (2008), Sci. Hortic., 118, 314-320.
[Trabelsi 2008] Trabelsi, N.; Petit, P.; Manigand, C.; Langlois d'Estaintot, B.; Granier, T.; Chaudiere, J.; Gallois, B. Structural evidence for the inhibition of grape dihydroflavonol 4-reductase by flavonols (2008), Acta Crystallogr. Sect. D, 64, 883-891.
[Leonard 2008] Leonard, E.; Yan, Y.; Chemler, J.; Matern, U.; Martens, S.; Koffas, M. Characterization of dihydroflavonol 4-reductases for recombinant plant pigment biosynthesis applications (2008), Biocatal. Biotransform., 26, 243-251.
[Akhov 2009] Akhov, L.; Ashe, P.; Tan, Y.; Datla, R.; Selvaraj, G. Proanthocyanidin biosynthesis in the seed coat of yellow-seeded, canola quality Brassica napus YN01-429 is constrained at the committed step catalyzed by dihydroflavonol 4-reductase (2009), Botany, 87, 616-625.
[Cao 2010] Cao, S.; Hu, Z.; Zheng, Y.; Lu, B. Effect of BTH on anthocyanin content and activities of related enzymes in Strawberry after harvest (2010), J. Agric. Food Chem., 58, 5801-5805.
[Lee 2008] Lee, W.; You, J.; Chung, H.; Lee, Y.; Baek, N.; Yoo, J.; Park, Y. Molecular cloning and biochemical analysis of dihydroflavonol 4-reductase (DFR) from Brassica rapa ssp. pekinesis (Chinese cabbage) using a heterologous system (2008), J. Plant Biol., 51, 42-47.
[Chemler 2009] Chemler, J.A.; Fowler, Z.L.; McHugh, K.P.; Koffas, M.A. Improving NADPH availability for natural product biosynthesis in Escherichia coli by metabolic engineering (2009), Metab. Eng., 12, 96-104.
[Singh 2009] Singh, K.; Kumar, S.; Yadav, S.; Ahuja, P. Characterization of dihydroflavonol 4-reductase cDNA in tea [Camellia sinensis (L.) O. Kuntze] (2009), Plant Biotechnol. Rep., 3, 95-101.
[Zhang 2009] Zhang, Y.; Cheng, S.; De Jong, D.; Griffiths, H.; Halitschke, R.; De Jong, W. The potato R locus codes for dihydroflavonol 4-reductase (2009), Theor. Appl. Genet., 119, 931-937.
[Li 2012] Li, H.; Qiu, J.; Chen, F.; Lv, X.; Fu, C.; Zhao, D.; Hua, X.; Zhao, Q. Molecular characterization and expression analysis of dihydroflavonol 4-reductase (DFR) gene in Saussurea medusa (2012), Mol. Biol. Rep., 39, 2991-2999.
[Huang 2012] Huang, Y.; Gou, J.; Jia, Z.; Yang, L.; Sun, Y.; Xiao, X.; Song, F.; Luo, K. Molecular cloning and characterization of two genes encoding dihydroflavonol-4-reductase from Populus trichocarpa (2012), PLoS ONE, 7, e30364.
[Kumar 2013] Kumar, V.; Nadda, G.; Kumar, S.; Yadav, S. Transgenic Tobacco overexpressing tea cDNA encoding dihydroflavonol 4-reductase and anthocyanidin reductase induces early flowering and provides biotic stress tolerance (2013), PLoS ONE, 8, e65535.
[Bulut 2016] Bulut, D.; Duangdee, N.; Groeger, H.; Berkessel, A.; Hummel, W. Screening, molecular cloning, and biochemical characterization of an alcohol dehydrogenase from Pichia pastoris useful for the kinetic resolution of a racemic beta-hydroxy-beta-trifluoromethyl ketone (2016), ChemBioChem, 17, 1349-1358.
[Ahmed 2014] Ahmed, N.U.; Park, J.I.; Jung, H.J.; Yang, T.J.; Hur, Y.; Nou, I.S. Characterization of dihydroflavonol 4-reductase (DFR) genes and their association with cold and freezing stress in Brassica rapa (2014), Gene, 550, 46-55.
[Shin 2016] Shin, D.; Choi, M.; Kang, C.; Park, C.; Choi, S.; Park, Y. Overexpressing the wheat dihydroflavonol 4-reductase gene TaDFR increases anthocyanin accumulation in an Arabidopsis dfr mutant (2016), Genes Genomics, 38, 333-340.
[Miyagawa 2015] Miyagawa, N.; Miyahara, T.; Okamoto, M.; Hirose, Y.; Sakaguchi, K.; Hatano, S.; Ozeki, Y. Dihydroflavonol 4-reductase activity is associated with the intensity of flower colors in Delphinium (2015), Plant Biotechnol., 32, 249-255.
[Wendell 2016] Wendell, D.L.; Vaziri, A.; Shergill, G. The gene encoding dihydroflavonol 4-reductase is a candidate for the anthocyaninless locus of rapid cycling Brassica rapa (fast plants type) (2016), PLoS ONE, 11, e0161394.
[Hua 2013] Hua, C.; Linling, L.; Shuiyuan, C.; Fuliang, C.; Feng, X.; Honghui, Y.; Conghua, W. Molecular cloning and characterization of three genes encoding dihydroflavonol-4-reductase from Ginkgo biloba in anthocyanin biosynthetic pathway (2013), PLoS ONE, 8, e72017.
[Wang 2013] Wang, H.; Fan, W.; Li, H.; Yang, J.; Huang, J.; Zhang, P. Functional characterization of dihydroflavonol-4-reductase in anthocyanin biosynthesis of purple sweet potato underlies the direct evidence of anthocyanins function against abiotic stresses (2013), PLoS ONE, 8, e78484.
[Miosic 2014] Miosic, S.; Thill, J.; Milosevic, M.; Gosch, C.; Pober, S.; Molitor, C.; Ejaz, S.; Rompel, A.; Stich, K.; Halbwirth, H. Dihydroflavonol 4-reductase genes encode enzymes with contrasting substrate specificity and show divergent gene expression profiles in Fragaria species (2014), PLoS ONE, 9, e112707.
[Tian 2015a] Tian, J.; Han, Z.Y.; Zhang, J.; Hu, Y.; Song, T.; Yao, Y. The balance of expression of dihydroflavonol 4-reductase and flavonol synthase regulates flavonoid biosynthesis and red foliage coloration in crabapples (2015), Sci. Rep., 5, 12228.
[Viljoen 2013] Viljoen, C.; Snyman, M.; Spies, J. Identification and expression analysis of chalcone synthase and dihydroflavonol 4-reductase in Clivia miniata (2013), South Afr. J. Bot., 87, 18-21.
[Luo 2015] Luo, P.; Ning, G.; Wang, Z.; Shen, Y.; Jin, H.; Li, P.; Huang, S.; Zhao, J.; Bao, M. Disequilibrium of flavonol synthase and dihydroflavonol-4-reductase expression associated tightly to white vs. red color flower formation in plants (2015), Front. Plant Sci., 6, 1257 .
[Li 2014] Li, Q.; Wang, J.; Sun, H.Y.; Shang, X. Flower color patterning in pansy (Viola x wittrockiana Gams.) is caused by the differential expression of three genes from the anthocyanin pathway in acyanic and cyanic flower areas (2014), Plant Physiol. Biochem., 84, 134-141 .
[Tian 2015b] Tian, J.; Han, Z.Y.; Zhang, J.; Hu, Y.; Song, T.; Yao, Y. The balance of expression of dihydroflavonol 4-reductase and flavonol synthase regulates flavonoid biosynthesis and red foliage coloration in crabapples (2015), Sci. Rep., 5, 12228 .
[Fukushima 2015] Fukushima, A.; Nakamura, M.; Suzuki, H.; Saito, K.; Yamazaki, M. High-throughput sequencing and de novo assembly of red and green forms of the Perilla frutescens var. crispa transcriptome (2015), PLoS ONE, 10, e0129154 .
[Jiang 2020] Jiang, L.; Fan, Z.; Tong, R.; Zhou, X.; Li, J.; Yin, H. Functional diversification of the dihydroflavonol 4-reductase from Camellia nitidissima chi. In the control of polyphenol biosynthesis (2020), Genes (Basel), 11, 1341 .
[Liu 2019] Liu, H.; Lou, Q.; Ma, J.; Su, B.; Gao, Z.; Liu, Y. Cloning and functional characterization of dihydroflavonol 4-reductase gene involved in anthocyanidin biosynthesis of grape hyacinth (2019), Int. J. Mol. Sci., 20, 4743 .
[Lim 2020] Lim, S.; Park, B.; Kim, D.; Park, S.; Yang, J.; Jung, J.; Lee, J.; Lee, J. Cloning and functional characterization of dihydroflavonol 4-reductase gene involved in anthocyanin biosynthesis of chrysanthemum (2020), Int. J. Mol. Sci., 21, 1-17 .
[Duan 2019] Duan, L.; Pei, J.; Ren, Y.; Li, H.; Zhou, X.; Zhu, H.; Duanmu, D.; Wen, J.; Mysore, K.S.; Cao, Y.; Zhang, Z. A dihydroflavonol-4-reductase-like protein interacts with NFR5 and regulates rhizobial infection in Lotus japonicus (2019), Mol. Plant Microbe Interact., 32, 401-412 .
[Zhu 2018] Zhu, Y.; Peng, Q.; Li, K.; Xie, D.Y. Molecular cloning and functional characterization of a dihydroflavonol 4-reductase from Vitis bellula (2018), Molecules, 23, 861 .
[Mei 2019] Mei, X.; Zhou, C.; Zhang, W.; Rothenberg, D.O.; Wan, S.; Zhang, L. Comprehensive analysis of putative dihydroflavonol 4-reductase gene family in tea plant (2019), PLoS ONE, 14, e0227225 .
[Feng 2021] Feng, X.; Zhang, Y.; Wang, H.; Tian, Z.; Xin, S.; Zhu, P. The dihydroflavonol 4-reductase BoDFR1 drives anthocyanin accumulation in pink-leaved ornamental kale (2021), Theor. Appl. Genet., 134, 159-169 .
[Kaur 2020] Kaur, R.; Aslam, L.; Kapoor, N.; Mahajan, R. Identification and comparative expression analysis of chalcone synthase, flavanone 3-hydroxylase and dihydroflavonol 4-reductase genes in wild pomegranate (Punica granatum L.) organs (2020), Rev. Bras. Bot., 43, 883-896 .